MNXR167796: reaction in the MetaNetX namespace

Reaction: H(+) + ADP + 1-octadecanoyl-2-(4Z,7Z,10Z,13Z,16Z,19Z-docosahexaenoyl)-sn-glycero-3-phosphate = ATP + 1-octadecanoyl-2-(4Z,7Z,10Z,13Z,16Z,19Z-docosahexaenoyl)-sn-glycerol
Mass and charge balanced.
Compounds:
- H(+) (MNXM1; mnx:PROTON), H, charge 1, SMILES [H+]
- ADP (MNXM40333; chebi:456216), C10H12N5O10P2, charge -3, SMILES NC1=NC=NC2=C1N=CN2[C@@H]1O[C@H](COP(=O)([O-])OP(=O)([O-])[O-])[C@@H](O)[C@H]1O
- 1-octadecanoyl-2-(4Z,7Z,10Z,13Z,16Z,19Z-docosahexaenoyl)-sn-glycero-3-phosphate (MNXM66653; chebi:77130), C43H71O8P, charge -2, SMILES CC/C=C\C/C=C\C/C=C\C/C=C\C/C=C\C/C=C\CCC(=O)O[C@H](COC(=O)CCCCCCCCCCCCCCCCC)COP(=O)([O-])[O-]
- ATP (MNXM3; chebi:30616), C10H12N5O13P3, charge -4, SMILES NC1=NC=NC2=C1N=CN2[C@@H]1O[C@H](COP(=O)([O-])OP(=O)([O-])OP(=O)([O-])[O-])[C@@H](O)[C@H]1O
- 1-octadecanoyl-2-(4Z,7Z,10Z,13Z,16Z,19Z-docosahexaenoyl)-sn-glycerol (MNXM49536; chebi:77129), C43H72O5, charge 0, SMILES CC/C=C\C/C=C\C/C=C\C/C=C\C/C=C\C/C=C\CCC(=O)O[C@@H](CO)COC(=O)CCCCCCCCCCCCCCCCC

The same reaction in each source database:
- Rhea 40359: 1-octadecanoyl-2-(4Z,7Z,10Z,13Z,16Z,19Z-docosahexaenoyl)-sn-glycerol + ATP = 1-octadecanoyl-2-(4Z,7Z,10Z,13Z,16Z,19Z-docosahexaenoyl)-sn-glycero-3-phosphate + ADP + H(+)
